Organism: Chaetomium globosum (strain ATCC 6205 / CBS 148.51 / DSM 1962 / NBRC 6347 / NRRL 1970) (Soil fungus)

Member: Elongation factor G, mitochondrial, gene MEF1, UniProt Q2HEK0
  Location: Mitochondrion
  Function: Mitochondrial GTPase that catalyzes the GTP-dependent ribosomal translocation step during translation elongation. During this step, the ribosome changes from the pre-translocational (PRE) to the post-translocational (POST) state as the newly formed A-site-bound peptidyl-tRNA and P-site-bound deacylated tRNA move to the P and E sites, respectively. Catalyzes the coordinated movement of the two tRNA molecules, the mRNA and conformational changes in the ribosome.
  Evidence for the pathway: by sequence model

Pathway: polypeptide chain elongation (protein biosynthesis) in Chaetomium globosum (strain ATCC 6205 / CBS 148.51 / DSM 1962 / NBRC 6347 / NRRL 1970) (Soil fungus).
